2-formylphenyl beta-D-glucopyranoside (cpd32449) in ModelSEED biochemistry

formula C13H16O7, charge 0, mass 284.265; SMILES O=Cc1ccccc1O[C@@H]1O[C@H](CO)[C@@H](O)[C@H](O)[C@H]1O; InChIKey BGOFCVIGEYGEOF-UJPOAAIJSA-N

Synonyms: helicin; salicylaldehyde beta-D-glucopyranoside

MetaCyc CPD-20131

Formed in:
- Salicylaldehyde + UDP-GLUCOSE => UDP + H+ + 2-formylphenyl beta-D-glucopyranoside (rxn43924)
- UDP-glucose + Salicylaldehyde => UDP + H+ + 2-formylphenyl beta-D-glucopyranoside (rxn60663)
Consumed in:
- Donor-H2 + 2-formylphenyl beta-D-glucopyranoside <=> Salicin + Acceptor (rxn47435)